Pathway figure: Genomic potential for cobalamin (vitamin B12) de novo synthesis and salvaging by Anza-Borrego isolates of Bradyrhizobium and Methylocaldum, respectively
Paper: Atmospheric methane consumption in arid ecosystems acts as a reverse chimney and is accelerated by plant-methanotroph biomes. Nathalie A Delherbe, et al. ISME J. 2025 Jan;19(1). PMC11931723, F6
Candidate Homo sapiens genes, from OCR of the figure and alias matching: COBL, YAP1, CA1, EIF6, NPDC1, MMAB, AN, SCN2A, KRT90P, ABL1, CACNB1, STARD3

Caption: Genomic potential for cobalamin (vitamin B12) de novo synthesis and salvaging by Anza-Borrego isolates of Bradyrhizobium and Methylocaldum, respectively. The required genes for de novo cobalamin synthesis are present in the Bradyrhizobium genome. The absence of the initial required genes for de novo synthesis and the presence of two paralogs of the cobalamin outer membrane cobalamin receptor and transporter gene, btuB, indicates that Methylocaldum relies on a salvaging pathway of cobalamin
